Ortholog: (6-4)DNA photolyase
KEGG ortholog K06876
Symbol: phrB
EC: 4.1.99.13

Functional classification:
- KEGG Orthology (KO) > Brite Hierarchies > Protein families: genetic information processing > DNA repair and recombination proteins
- Enzymes > 4. Lyases > 4.1  Carbon-carbon lyases > 4.1.99  Other carbon-carbon lyases > 4.1.99.13  (6-4)DNA photolyase
- DNA repair and recombination proteins > Prokaryotic type > SSBR (single strand breaks repair) > Direct repair

Genes in model organisms:
- Synechocystis sp. PCC 6803: slr1343

Cross-references:
- COG: COG3046
- GO: 0003914

References:
- Zhang F et al. Crystal structure of a prokaryotic (6-4) photolyase with an Fe-S cluster and a 6,7-dimethyl-8-ribityllumazine antenna chromophore. Proc Natl Acad Sci U S A 110:7217-22 (2013) doi:10.1073/pnas.1302377110
